# yfmP to yfmO operon

Organism: Bacillus subtilis 168
Source: SubtiWiki

Genes in order:
1. yfmP (BSU_07390): transcription repressor (MerR family)
2. yfmO (BSU_07400): unknown

Sigma factor: sigA
Repressed by: yfmP
